Pathway figure: De novo transcriptome analysis of Justicia adhatoda reveals candidate genes involved in major biosynthetic pathway
Paper: De novo transcriptome analysis of Justicia adhatoda reveals candidate genes involved in major biosynthetic pathway. Deepthi Padmanabhan, et al. Mol Biol Rep. 2022 Sep 12 ;49(11):10307-10314. PMC9467423, F2

Caption: Tryptophan biosynthesis pathway based on KEGG mapping represents the various enzymes identified from transcriptome data concerning Justicia adhatoda in each color along with its enzyme code (EC number). The KEGG pathway map is adapted from map00400 https://www.kegg.jp/keggbin/highlight_pathway?scale=1.0&map=map00400&keyword=tryptophan
